MNXR116022: lysine/arginine leucyltransferase

Reaction: L-lysyl group (MNXM726373) + an L-leucyl-[tRNALeu] (MNXM8390) = N-terminal L-leucyl-L-lysine residue (MNXM730734) + a tRNALeu (MNXM90880)
Not balanced or not checked.
Compounds:
- L-lysyl group (MNXM726373; chebi:32553), C6H13N2O*, charge 0, SMILES [*]C(=O)[C@@H](N)CCCCN
- an L-leucyl-[tRNALeu] (MNXM8390; metacycM:Charged-LEU-tRNAs), C34H46N12O22P3*, charge -2, SMILES [*]OP(=O)([O-])OC[C@H]1O[C@@H](N2C=CC(N)=NC2=O)[C@H](O)[C@@H]1OP(=O)([O-])OC[C@H]1O[C@@H](N2C=CC(N)=NC2=O)[C@H](O)[C@@H]1OP(=O)([O-])OC[C@H]1O[C@@H](N2C=NC3=C(N)N=CN=C32)[C@H](OC(=O)[C@@H]([NH3+])CC(C)C)[C@@H]1O
- N-terminal L-leucyl-L-lysine residue (MNXM730734; chebi:133043), C12H26N3O2*, charge 2, SMILES [*]C(=O)[C@H](CCCC[NH3+])NC(=O)[C@@H]([NH3+])CC(C)C
- a tRNALeu (MNXM90880; metacycM:LEU-tRNAs), C28H34N11O21P3*, charge -3, SMILES [*]OP(=O)([O-])OC[C@H]1O[C@@H](N2C=CC(N)=NC2=O)[C@H](O)[C@@H]1OP(=O)([O-])OC[C@H]1O[C@@H](N2C=CC(N)=NC2=O)[C@H](O)[C@@H]1OP(=O)([O-])OC[C@H]1O[C@@H](N2C=NC3=C(N)N=CN=C32)[C@H](O)[C@@H]1O
EC numbers: 2.3.2.6 (lysine/arginine leucyltransferase)

The same reaction in each source database:
- MetaCyc LEUCYLTRANSFERASE-RXN: an L-leucyl-[tRNALeu] + an N-terminal L-lysyl-[protein] => a [protein] N-terminal L-leucyl-L-lysine + a tRNALeu + H+
- ModelSEED rxn46385: Charged-LEU-tRNAs + Protein-N-terminal-L-Lysine = H+ + LEU-tRNAs + L-leucyl-L-lysyl-Protein
